CHRNA1: pathway-derived functional interactions
Reactome functional interaction network. Organism: Homo sapiens.

CHRNA1 is functionally linked, without direction, to [same complex, same reaction] AGRN, ARHGEF6, ARHGEF7, DAG1, DMD, ITGB1, JAK2, LAMA3, LAMA5, LAMC1, LAMC2, PAK2, PAK3, PAK4, PAK5, PAK6, RAPSN.
CHRNA1 is functionally linked, without direction, to [same complex] GNAQ, GNGT1.